HrcA regulon
Sinorhizobium meliloti 1021, RegPrecise 3

Biological process: Heat shock response
Effector: Heat shock
Regulator family: HrcA
Regulator locus tag: SMc01143
Regulog: HrcA - Rhizobiales
Regulator type: Transcription factor
Regulation mode: repressor
Size: 4 genes in 2 operons
Method: comparative genomics reconstruction; positions are relative to the first gene's start codon

Regulated operons:
Operon groS-groL
  Site: CTAGCACTCTCGCGTGAAGAGTGCTAA at -83 (score 6.9)
  groS (SMa0745): Heat shock protein 60 family co-chaperone GroES
  groL (SMa0744): Heat shock protein 60 family chaperone GroEL
Operon groS-groL
  Site: CTAGCACTCGCTTGATATGAGTGCTAA at -85 (score 6.7)
  groS (SMc00912): Heat shock protein 60 family co-chaperone GroES
  groL (SMc00913): Heat shock protein 60 family chaperone GroEL
